Organism: Homo sapiens

Regulation collected from pathway and interaction resources:
PRKAA1 (5'-AMP-activated protein kinase catalytic subunit alpha-1) activates [this gene product] [PhosphoSite, SIGNOR, Sparser; PMID 30858581, 32499574]
PRKCE (Protein kinase C epsilon type) acts on [this gene product] [PhosphoSite; PMID 26341627, 32499574]
PRKAA1+PRKAA2+PRKAB1+PRKAB2+PRKAG1+PRKAG2+PRKAG3 complex activates [this gene product] [SIGNOR; PMID 30858581]
Signalling regulators without a cited paper, each acts on [this gene product]: PRKCB, PRKCD [PhosphoSite]
AR (Androgen receptor) regulates transcription of [this gene product] [HTRIdb; PMID 20610535]
NPAS4 (Neuronal PAS domain-containing protein 4) represses transcription of [this gene product] [ExTRI, NTNU.Curated; PMID 23774321]
Phosphorylation at Ser57 by PRKAA1 [PhosphoSite, SIGNOR, Sparser; PMID 32499574, 30858581]; PRKAG2 [SIGNOR; PMID 30858581]; PRKAG1 [SIGNOR; PMID 30858581]; PRKAG3 [SIGNOR; PMID 30858581]; PRKAB1 [SIGNOR; PMID 30858581]; PRKAB2 [SIGNOR; PMID 30858581]; PRKAA2 [SIGNOR; PMID 30858581]
Phosphorylation at Ser92 by PRKCD [PhosphoSite]; PRKCB [PhosphoSite]; PRKCE [PhosphoSite]
Binding partners, no direction known: [this gene product] [HINT, IntAct; PMID 21685886, 31080062, 32494073, 32762847, 32862359, 29995857]; MICU1 [HINT, IntAct; PMID 21685886, 23101630, 23178883, 26387864, 32494073, 32762847, 32862359]; SMDT1 [HINT, IntAct; PMID 31080062, 32494073, 32762847, 32862359, 33961781]

Intercellular roles and location: intracellular, transmembrane

Target: MCU
Identifier: Q8NE86
Protein name: Calcium uniporter protein, mitochondrial